MNXR204179: reaction in the MetaNetX namespace

Reaction: PMF [side 1] + Allolithocholic acid [side 1] = PMF [side 2] + Allolithocholic acid [side 2]
Mass and charge balanced. Transport between compartments.
Compounds:
- PMF (MNXM01; mnx:PMF), H, charge 1, SMILES [H+]
- Allolithocholic acid (MNXM732756; hmdb:HMDB0000381), C24H40O3, charge 0, SMILES C[C@@H](CCC(=O)O)C1CCC2C3CCC4C[C@H](O)CC[C@]4(C)C3CC[C@@]21C

The same reaction in each source database:
- VMH ALCA_T: h [cytosol] + Allolithocholic acid [cytosol] => h [extracellular] + Allolithocholic acid [extracellular]
